flavone apiosyltransferase
EC 2.4.2.25
Class: Transferases > Glycosyltransferases > Pentosyltransferases
Systematic name: UDP-apiose:5,4'-dihydroxyflavone 7-O-beta-D-glucoside 2''-O-beta-D-apiofuranosyltransferase
Also called: uridine diphosphoapiose-flavone apiosyltransferase; UDP-apiose:7-O-(beta-D-glucosyl)-flavone apiosyltransferase

Reaction
- UDP-alpha-D-apiose + apigenin 7-O-beta-D-glucoside = UDP + apigenin 7-O-[beta-D-apiosyl-(1->2)-beta-D-glucoside]

Reactions in KEGG
- UDP-apiose + Apigenin 7-O-beta-D-glucoside <=> UDP + Apigenin 7-O-[beta-D-apiosyl-(1->2)-beta-D-glucoside] (R04526)

Substrates
- UDP-alpha-D-apiose; apigenin 7-O-beta-D-glucoside

Products
- UDP; apigenin 7-O-[beta-D-apiosyl-(1->2)-beta-D-glucoside]

Pathways
- Flavone and flavonol biosynthesis (map00944)

Comment
- 7-O-beta-D-Glucosides of a number of flavonoids and of 4-substituted phenols can act as acceptors.

History
- EC 2.4.2.25 created 1976

References
- Ortmann R et al. Purification and properties of udpapiose: 7-O-( -D-glucosyl)-flavone apiosyltransferase from cell suspension cultures of parsley. Biochim Biophys Acta 289:293-302 (1972) PMID:4650134
